A cascade of integrin signalling establishes polarity
Integrins and epithelial cell polarity. Jessica L. Lee, et al. J Cell Sci. 2014 Aug 1;127(15):3217-3225. PMC4117227, F1

A cascade of integrin signalling establishes polarity. (A) Integrin-binding to extracellular collagen initiates a Rac1-dependent pathway that stimulates the production of a basal actin cortex through IRSp53. (B) Laminin is assembled into a basement membrane in a Rac1-depdendent mechanism. In the Drosophila egg chamber, the ER exit site factor Tango1 is required for basal secretion, while Rab10 and the GEF Crag restrict basement membrane secretion and assembly basally. (C) Integrin binding to extracellular laminin that is organised into a basement membrane induces polarity signalling through the scaffolding factor ILK. The Par3 complex forms independently, but basal ECM–integrin positioning is needed to orientate the apical surface.

Text mining of the figure suggests these Drosophila melanogaster genes: IRSp53, Rac1, Ilk
